PTP4A2
Organism: Homo sapiens
Identifier: Q12974
Protein name: Protein tyrosine phosphatase type IVA 2

Regulation collected from pathway and interaction resources:
- AR (Androgen receptor) regulates transcription of PTP4A2 [HTRIdb; PMID 20610535]
- FOXP3 (Forkhead box protein P3) regulates transcription of PTP4A2 [HTRIdb; PMID 20554955]
- TP53 (Cellular tumor antigen p53) induces transcription of PTP4A2 [HTRI, HTRIdb, DoRothEA confidence D; PMID 16980608]
- Binding partners, no direction known: CNNM1 [HINT, HuRI, IntAct; PMID 28330616, 33961781, 32296183]; CNNM3 [HINT, IntAct, SPIKE; PMID 17353931, 24632616, 27856537, 28246390, 28330616, 33961781, 17145710]; CNNM4 [HINT, SPIKE; PMID 27880917, 28330616, 33961781, 17353931]; FNTA [HINT, SPIKE; PMID 17353931, 33961781, 17145710]; PTP4A1 [HINT, IntAct, SPIKE; PMID 17353931, 28330616, 33961781, 36300783, 17145710]; RABGGTB [HINT, HPRD, Lit-BM-17; PMID 11447212, 33961781, 26186194]

Intercellular roles and location: intracellular, plasma membrane